Reaction: beta-amyrin,[reduced NADPH---hemoprotein reductase]:oxygen oxidoreductase (16alpha-hydroxylating)
KEGG reaction R12367

Equation:
beta-Amyrin + [Reduced NADPH---hemoprotein reductase] + Oxygen <=> 16alpha-Hydroxy-beta-amyrin + [Oxidized NADPH---hemoprotein reductase] + H2O

Compounds:
  H2O (C00001, H2O)
  Oxygen (C00007, O2)
  [Reduced NADPH---hemoprotein reductase] (C03024)
  [Oxidized NADPH---hemoprotein reductase] (C03161)
  beta-Amyrin (C08616, C30H50O)
  16alpha-Hydroxy-beta-amyrin (C22113, C30H50O2)

Substrate-product pairs:
  beta-Amyrin / 16alpha-Hydroxy-beta-amyrin (RC01218)

Enzymes:
  beta-amyrin 16alpha-hydroxylase (EC 1.14.14.171)
